# succinate dehydrogenase flavoprotein subunit
KEGG ortholog K00233
Symbol: frdA, fdrA
EC: 1.3.5.1, 7.1.1.12

## Reactions catalysed
* Quinone + Succinate <=> Hydroquinone + Fumarate (R02164)

## Pathways
* Citrate cycle (TCA cycle) (map00020)
* Oxidative phosphorylation (map00190)
* Pyruvate metabolism (map00620)
* Butanoate metabolism (map00650)
* Carbon fixation pathways in prokaryotes (map00720)
* Metabolic pathways (map01100)
* Biosynthesis of secondary metabolites (map01110)
* Microbial metabolism in diverse environments (map01120)
